Dolastatin 10 biosynthetic gene cluster from Caldora penicillata FK14-30 (MIBiG BGC0003205)

Organism: Caldora penicillata FK14-30 (NCBI taxon 3138269)
Biosynthetic class: NRPS; PKS, Type I
Locus: OR852429.1. Evidence linking the locus to the compound: Correlation of genomic and metabolomic data [doi:10.1021/acs.orglett.3c04083]
Annotation: completeness unknown, quality questionable.

Compounds
Dolastatin 10: 	 C42H68N6O6S, 785.4990 Da; SMILES CN(C)[C@@H](C(C)C)C(N[C@@H](C(C)C)C(N([C@H]([C@@H](C)CC)[C@H](OC)CC(N1[C@H]([C@H](OC)[C@@H](C)C(N[C@@H](CC2=CC=CC=C2)C3=NC=CS3)=O)CCC1)=O)C)=O)=O; structure evidence: Mass spectrometry [doi:10.1021/acs.orglett.3c04083]

References: doi:10.1021/acs.orglett.3c04083